# 4-Hydroxymethylcatechol
KEGG compound C14110
Also called: 3,4-Dihydroxybenzyl alcohol

Properties
Formula: C7H8O3
Exact mass: 140.0473
Mol weight: 140.14

Reactions
4-Hydroxymethylsalicylate + Oxygen + NADH + H+ <=> 4-Hydroxymethylcatechol + NAD+ + H2O + CO2 (R06936, EC 1.14.13.1)

Pathways
Naphthalene degradation (map00626)
Microbial metabolism in diverse environments (map01120)

Cross-references
CAS: 3897-89-0
PubChem: 854346
ChEBI: 20412 218733
J-GLOBAL: J79.872J
